Category: Steroid biosynthesis
Organism: Homo sapiens
Source: KEGG-PC, pathway

Members (16):
- CYP27B1, CYP2R1, CYP51A1, DHCR24, DHCR7, EBP, FAXDC2, FDFT1, HSD17B7, LIPA, LSS, NSDHL, SC5D, SOAT1, SQLE, TM7SF2